MNXR136608: rll_506

Reaction: Oleoyl-[acyl-carrier protein] (MNXM728703) = 11,12-methylene-octadecanoyl-[acyl-carrier protein] (MNXM8008)
Not balanced or not checked.
Compounds:
- Oleoyl-[acyl-carrier protein] (MNXM728703; keggC:C01203), C18H33OS*, charge 0, SMILES [*]SC(=O)CCCCCCC/C=C\CCCCCCCC
- 11,12-methylene-octadecanoyl-[acyl-carrier protein] (MNXM8008; seedM:cpd16238)

The same reaction in each source database:
- ModelSEED rxn11311 (rll_506): Octadecenoyl-ACP = 11,12-methylene-octadecanoyl-[acyl-carrier protein]
